γ-glutamyl cycle (MetaCyc pathway)

7 reactions in ModelSEED biochemistry, ordered through shared intermediates.

1. GSH + Amino-Acids-20 <=> Cys-Gly + 5-L-GLUTAMYL-L-AMINO-ACID
  RXN-6601.c, rxn24179; EC 2.3.2.2
2. H2O + Cys-Gly <=> Glycine + L-Cysteine
  L-cysteinylglycine dipeptidase, rxn00650; EC 3.4.11.1, 3.4.11.2, 3.4.11.23, 3.4.13.-, 3.4.13.18
3. ATP + L-Glutamate + L-Cysteine => ADP + Phosphate + H+ + gamma-Glutamylcysteine
  L-glutamate:L-cysteine gamma-ligase (ADP-forming), rxn00646; EC 6.3.2.2
4. ATP + Glycine + gamma-Glutamylcysteine => ADP + Phosphate + GSH + H+
  gamma-L-glutamyl-L-cysteine:glycine ligase (ADP-forming), rxn00351; EC 6.3.2.3; dG'0 -4.1 +/- 0.7 kcal/mol (eQuilibrator)
5. 2 H2O + ATP + 5-Oxoproline <=> ADP + Phosphate + L-Glutamate + H+
  5-oxo-L-proline amidohydrolase (ATP-hydrolysing), rxn00186; EC 3.5.2.9
6. 5-L-GLUTAMYL-L-AMINO-ACID <=> 5-Oxoproline + L-2-AMINO-ACID
  gamma-L-glutamylcyclotransferase, rxn19757; EC 2.3.2.4
7. 5-L-GLUTAMYL-L-AMINO-ACID <=> 5-Oxoproline + L-Amino-Acids
  unnamed reaction, rxn42684; EC 4.3.2.9

Classes: Reductant Biosynthesis; Cofactor, Prosthetic Group, Electron Carrier, and Vitamin Biosynthesis

Contains: glutathione biosynthesis